Candidate Homo sapiens genes, from OCR of the figure and alias matching: MMP3, MAPK14, BCL2L11, F2, HLA-DRB1, YBX1, HRH1, CDKN2A, TGM2, ACE, AGT, EGF, TGM3, MAPK3, MAPK8, ADRB2

Caption: Schematic showing biological processes regulated by TGM-2 as well as interactions between TGM-2 and muscarinic receptor pathway (analyzed using Pathway Studio 6.0). The interaction between TGM-2 and muscarinic receptors becomes involved through the Mitogen-Activated Protein Kinase (MAPK) pathway. These findings suggest that TGM-2 may be a mediator of muscarinic receptor signaling, potentially mediating some of the muscarinic receptor effects on wound healing or scleral remodeling.
Paper: Molecular Basis of Transglutaminase-2 and Muscarinic Cholinergic Receptors in Experimental Myopia: A Target for Myopia Treatment. Veluchamy Amutha Barathi, et al. Biomolecules. 2023 Jul;13(7):1045. PMC10377462, F10
Pathway figure: Molecular Basis of Transglutaminase-2 and Muscarinic Cholinergic Receptors in Experimental Myopia: A Target for Myopia Treatment
